Interleukin-4 and Interleukin-13 signaling (part 1 of 2)

Organism: Homo sapiens
Source: Reactome R-HSA-6785807; GO: cytokine-mediated signaling pathway (GO:0019221)

Interleukin-4 (IL4) is a principal regulatory cytokine during the immune response, crucially important in allergy and asthma (Nelms et al. 1999). When resting T cells are antigen-activated and expand in response to Interleukin-2 (IL2), they can differentiate as Type 1 (Th1) or Type 2 (Th2) T helper cells. The outcome is influenced by IL4. Th2 cells secrete IL4, which both stimulates Th2 in an autocrine fashion and acts as a potent B cell growth factor to promote humoral immunity (Nelms et al. 1999).
Interleukin-13 (IL13) is an immunoregulatory cytokine secreted predominantly by activated Th2 cells. It is a key mediator in the pathogenesis of allergic inflammation. IL13 shares many functional properties with IL4, stemming from the fact that they share a common receptor subunit. IL13 receptors are expressed on human B cells, basophils, eosinophils, mast cells, endothelial cells, fibroblasts, monocytes, macrophages, respiratory epithelial cells, and smooth muscle cells, but unlike IL4, not T cells. Thus IL13 does not appear to be important in the initial differentiation of CD4 T cells into Th2 cells, rather it is important in the effector phase of allergic inflammation (Hershey et al. 2003).
IL4 and IL13 induce “alternative activation” of macrophages, inducing an anti-inflammatory phenotype by signaling through IL4R alpha in a STAT6 dependent manner. This signaling plays an important role in the Th2 response, mediating anti-parasitic effects and aiding wound healing (Gordon & Martinez 2010, Loke et al. 2002)
There are two types of IL4 receptor complex (Andrews et al. 2006). Type I IL4R (IL4R1) is predominantly expressed on the surface of hematopoietic cells and consists of IL4R and IL2RG, the common gamma chain. Type II IL4R (IL4R2) is predominantly expressed on the surface of nonhematopoietic cells, it consists of IL4R and IL13RA1 and is also the type II receptor for IL13. (Obiri et al. 1995, Aman et al. 1996, Hilton et al. 1996, Miloux et al. 1997, Zhang et al. 1997). The second receptor for IL13 consists of IL4R and Interleukin-13 receptor alpha 2 (IL13RA2), sometimes called Interleukin-13 binding protein (IL13BP). It has a high affinity receptor for IL13 (Kd = 250 pmol/L) but is not sufficient to render cells responsive to IL13, even in the presence of IL4R (Donaldson et al. 1998). It is reported to exist in soluble form (Zhang et al. 1997) and when overexpressed reduces JAK-STAT signaling (Kawakami et al. 2001). It's function may be to prevent IL13 signalling via the functional IL4R:IL13RA1 receptor. IL13RA2 is overexpressed and enhances cell invasion in some human cancers (Joshi & Puri 2012).
The first step in the formation of IL4R1 (IL4:IL4R:IL2RB) is the binding of IL4 with IL4R (Hoffman et al. 1995, Shen et al. 1996, Hage et al. 1999). This is also the first step in formation of IL4R2 (IL4:IL4R:IL13RA1). After the initial binding of IL4 and IL4R, IL2RB binds (LaPorte et al. 2008), to form IL4R1. Alternatively, IL13RA1 binds, forming IL4R2. In contrast, the type II IL13 complex (IL13R2) forms with IL13 first binding to IL13RA1 followed by recruitment of IL4R (Wang et al. 2009).
Crystal structures of the IL4:IL4R:IL2RG, IL4:IL4R:IL13RA1 and IL13:IL4R:IL13RA1 complexes have been determined (LaPorte et al. 2008). Consistent with these structures, in monocytes IL4R is tyrosine phosphorylated in response to both IL4 and IL13 (Roy et al. 2002, Gordon & Martinez 2010) while IL13RA1 phosphorylation is induced only by IL13 (Roy et al. 2002, LaPorte et al. 2008) and IL2RG phosphorylation is induced only by IL4 (Roy et al. 2002).
Both IL4 receptor complexes signal through Jak/STAT cascades. IL4R is constitutively-associated with JAK2 (Roy et al. 2002) and associates with JAK1 following binding of IL4 (Yin et al. 1994) or IL13 (Roy et al. 2002). IL2RG constitutively associates with JAK3 (Boussiotis et al. 1994, Russell et al. 1994). IL13RA1 constitutively associates with TYK2 (Umeshita-Suyama et al. 2000, Roy et al. 2002, LaPorte et al. 2008, Bhattacharjee et al. 2013).
IL4 binding to IL4R1 leads to phosphorylation of JAK1 (but not JAK2) and STAT6 activation (Takeda et al. 1994, Ratthe et al. 2007, Bhattacharjee et al. 2013).
IL13 binding increases activating tyrosine-99 phosphorylation of IL13RA1 but not that of IL2RG. IL4 binding to IL2RG leads to its tyrosine phosphorylation (Roy et al. 2002). IL13 binding to IL4R2 leads to TYK2 and JAK2 (but not JAK1) phosphorylation (Roy & Cathcart 1998, Roy et al. 2002).
Phosphorylated TYK2 binds and phosphorylates STAT6 and possibly STAT1 (Bhattacharjee et al. 2013).
A second mechanism of signal transduction activated by IL4 and IL13 leads to the insulin receptor substrate (IRS) family (Kelly-Welch et al. 2003). IL4R1 associates with insulin receptor substrate 2 and activates the PI3K/Akt and Ras/MEK/Erk pathways involved in cell proliferation, survival and translational control. IL4R2 does not associate with insulin receptor substrate 2 and consequently the PI3K/Akt and Ras/MEK/Erk pathways are not activated (Busch-Dienstfertig & González-Rodríguez 2013).
Evidence (PubMed): 20510870, 23146666, 8552669, 10219247, 8910586, 9822675, 11058569, 12223527, 12098359, 9597132, 24470980, 23124025, 7929391, 9013879, 7973657, 7795521, 18243101, 16751391, 17264307, 8797861, 9725226, 15584925, 7973658, 7721786, 8022486, 8602263, 12704343, 11572871, 10358772, 9083087

Parent pathway: Signaling by Interleukins

Steps, following the curated links (steps without a link are placed after those that make their inputs), 47 in all:

(1) JAK3 binds JAK3 inhibitors
JAK3 inhibitors + JAK3 → JAK3:JAK3 inhibitors
Compartment: cytosol
Janus Kinase 3 (JAK3) binds and is inhibited by several small molecule drugs (Clark et al. 2014, Changelian et al. 2003, Flanagan et al. 2010, Dhillon 2017, Chi et al. 2020). The Janus kinases (JAKs) are a family of intracellular tyrosine kinases that play an essential role in the signaling of numerous cytokines that have been implicated in the pathogenesis of inflammatory diseases. Drugs that inhibit these kinases such as baricitinib, tofacitinib, ruxolitinib and tofacitinib are thus plausible candidates for treatment of severe host inflammatory reactions to viral infection (Peterson et al. 2020, Richardson et al. 2020).
Where:
  JAK3 inhibitors = any of LY3009104, ACP-196, INC424, CP-690550, ibrutinib
  LY3009104 = baricitinib [Guide to Pharmacology:7792]
  ACP-196 = acalabrutinib [Guide to Pharmacology:8912]
  INC424 = ruxolitinib [Guide to Pharmacology:5688]
  CP-690550 = tofacitinib [Guide to Pharmacology:5677]
  ibrutinib = ibrutinib [Guide to Pharmacology:6912]
  JAK3:JAK3 inhibitors = complex of JAK3 inhibitors, JAK3
Evidence (PubMed): 24417533, 14593182, 21105711, 29139090, 32278797, 31918398, 32032529

(2) IL2RG binds JAK3
JAK3 [cytosol] + IL2RG [plasma membrane] → IL2RG:JAK3 [plasma membrane]
Inhibited by: JAK3:JAK3 inhibitors [cytosol]
Cytokine receptor common gamma subunit (IL2RG, IL-2 receptor gamma chain, Gc) associates with Tyrosine-protein kinase JAK3 (JAK3). The carboxyl-terminal region of IL2RG is important for this association (Miyazaki et al. 1994, Zhu et al. 1998, Russel et al. 2004, Chen et al.1997, Nelson et al.1994) as well as the FERM domain in JAK3 (Zhou et al. 2001).
Where:
  IL2RG:JAK3 = complex of JAK3, IL2RG
Evidence (PubMed): 7973658, 9192665, 7973659, 11741532, 9553136, 7514277
Followed by: step 5
Leads on, in another pathway, to: IL21:IL21R:JAK1 binds IL2RG:JAK3 (in Interleukin-21 signaling); IL9 binds IL9R:JAK1 and IL2RG:JAK3 (in Interleukin-9 signaling); IL7:IL7R:JAK1 binds IL2RG:JAK3 (in Interleukin-7 signaling); Interleukin-2: IL2 receptor alpha:beta binds IL2 receptor gamma subunit (in Interleukin-2 signaling); IL15 binds IL2RB:JAK1 and IL2RG:JAK3 (in Interleukin-15 signaling); IL15:IL15RA binds IL2RB:JAK1 and IL2RG:JAK3 (in Interleukin-15 signaling)

(3) IL4R binds JAK2
IL4R [plasma membrane] + JAK2 [cytosol] → IL4R:JAK2 [plasma membrane]
The interleukin-4 receptor (IL4R) constitutively binds Janus kinase 2 (JAK2) (Roy et al. 2002).
Where:
  IL4R:JAK2 = complex of IL4R, JAK2
Evidence (PubMed): 12223527
Followed by: step 28, step 4

(4) IL4 binds IL4R:JAK2
IL4R:JAK2 [plasma membrane] + IL4 [extracellular region] → IL4:IL4R:JAK2 [plasma membrane]
The first step in the formation of both types of IL4 receptor is the binding of Interleukin-4 (IL4) with Interleukin-4 receptor subunit alpha (IL4R) , which has Janus kinase 2 (JAK2) constitutively associated (Hoffman et al. 1995, Shen et al. 1996, Hage et al. 1999).
Where:
  IL4:IL4R:JAK2 = complex of IL4R:JAK2, IL4
Evidence (PubMed): 10219247, 7795521, 8797861
Followed by: step 37, step 5

(5) IL4:IL4R:JAK2 binds IL2RG:JAK3
IL2RG:JAK3 + IL4:IL4R:JAK2 → IL4-bound IL4R1
Compartment: plasma membrane
Interleukin 2 receptor gamma subunit (IL2RG), with constitutively-associated Janus kinase 3 (JAK3), binds the IL4:IL4R:JAK2 complex, interacting with IL4 and IL4R to form the ligand-bound type I IL4 receptor complex, IL4R1 (LaPorte et al. 2008).
Where:
  IL4-bound IL4R1 = complex of IL2RG:JAK3, IL4:IL4R:JAK2
Evidence (PubMed): 18243101
Followed by: step 6

(6) JAK1 binds IL4R in IL4-bound IL4R1
IL4-bound IL4R1 [plasma membrane] + JAK1 [cytosol] → IL4:IL4R:JAK2:IL2RG:JAK3:JAK1 [plasma membrane]
In human blood monocytes, where the type I interleukin-4 (IL4) receptor (IL4R1) is the predominant IL4 receptor type, IL4 leads to tyrosine phosphorylation of Janus kinase 1 (JAK1), rather than constitutively bound JAK2, JAK3 or Non-receptor associated tyrosine kinase 2 (TYK2). JAK1 was found to be essential for IL4-mediated expression of 15-lipoxygenase while JAK2 and TYK2 antisense inhibition had no effect (Bhattacharjee et al. 2013). As JAK1 binds IL4RA in response to IL13 binding (Roy et al. 2002), it is believed that IL4 similarly triggers binding of JAK1 to IL4 receptor complexes. The molecular trigger for JAK1 binding is not clear.
Where:
  IL4:IL4R:JAK2:IL2RG:JAK3:JAK1 = complex of IL4-bound IL4R1, JAK1
Evidence (PubMed): 23124025, 12223527
Followed by: step 7

(7) IL4R, IL2RG, JAK1 in IL4-bound IL4R1:JAK1 are phosphorylated
IL4:IL4R:JAK2:IL2RG:JAK3:JAK1 [plasma membrane] + 3 ATP [cytosol] → IL4:p-Y-IL4R:JAK2:p-Y-IL2RG:JAK3:p-Y-JAK1 [plasma membrane] + 3 ADP [cytosol]
Catalysed by: IL4:IL4R:JAK2:IL2RG:JAK3:JAK1 [plasma membrane], non-membrane spanning protein tyrosine kinase activity (active unit: JAK1) (EC 2.7.10.2)
Interleukin-4 receptor subunit apha (IL4R), Interleukin-2 receptor subunit gamma (IL2RG) and Janus kinase 1 (JAK1), but not Non-receptor associated tyrosine kinase 2 (TYK2), JAK2 or JAK3 are tyrosine phosphorylated in response to IL4 (Bhattacharjee et al. 2013). The order of these phosphorylation events is not clear. Based on studies of other interleukin receptors and their associated JAKs it is likely that JAK1 autophosphorylates and then phosphorylates IL4R and IL2RG.
IL4R contains 5 conserved tyrosine residues, Y497, Y575, Y603, Y631, and Y713, which can all play a role in signaling through this receptor. Structure-function analyses have revealed that Y497 is part of the IL4R motif that is necessary for the recruitment of IRS1 and IRS2 to IL4R and is critical for IL4-dependent cell proliferation (Keegan et al. 1994). STAT6 signaling requires one of tyrosines Y575, Y603, and Y631 (Ryan et al. 1996). Y713 is part of an immunotyrosine-based inhibitory motif (ITIM) shown to be important in the negative regulation of IL4 and IL13 responses (Kashiwada et al. 2001).
Where:
  IL4:p-Y-IL4R:JAK2:p-Y-IL2RG:JAK3:p-Y-JAK1 = complex of p-JAK1 {O4'-phospho-L-tyrosine}, IL4:p-Y-IL4R:JAK2:p-Y-IL2RG:JAK3
  IL4:p-Y-IL4R:JAK2:p-Y-IL2RG:JAK3 = complex of IL4:p-Y-IL4R:JAK2, p-Y-IL2RG:JAK3
  IL4:p-Y-IL4R:JAK2 = complex of p-Y-IL4R:JAK2, IL4
  p-Y-IL4R:JAK2 = complex of p-Y-IL4R, JAK2
  p-Y-IL4R: with O4'-phospho-L-tyrosine
  p-Y-IL2RG:JAK3 = complex of JAK3, p-Y-IL2RG
  p-Y-IL2RG: with O4'-phospho-L-tyrosine
Evidence (PubMed): 8624803, 11714803, 23124025, 8124718
Followed by: step 8

(8) STAT3,STAT6 bind p-Y-IL4R
STAT3,STAT6 [cytosol] + IL4:p-Y-IL4R:JAK2:p-Y-IL2RG:JAK3:p-Y-JAK1 [plasma membrane] → IL4:p-Y-IL4R:JAK2:p-Y-IL2RG:JAK3:p-Y-JAK1:STAT3,STAT6 [plasma membrane]
Signal transducer and activator of transcription 6 (STAT6) binds to tyrosine-phosphorylated Interleukin-4 receptor subunit alpha (IL4R) (Hou et al. 1994, Schindler et al. 1996, Mikita et al. 1998). Binding of STAT3 has also been reported (Rahaman et al. 2005, Bhattacharjee et al. 2013) but is sometimes reported to be dependent on interleukin-13 receptor subunit alpha (IL13RA) rather than IL4R (Umeshita-Suyama et al. 2000). Other reports have suggested that STAT3 is not phosphorylated in response to IL4 (Friedrich et al. 1999). Consistent with the fact that IL4 and IL13 receptors both incorporate IL4R, they also share common signaling pathways. IL4R is believed to be the signaling component of both IL4 and IL13 receptors because treatment with either generates intermediates that are characteristic of IL4 responses, including phosphorylation of IL4R, insulin receptor substrate 2 (IRS2), Janus kinase 1 (JAK1), and Non-receptor tyrosine-protein kinase 2 (TYK2) (Welham et al. 1995). STAT6-deficient mice suggest that IL13 signaling, like IL4 signaling, uses STAT6 (Takeda et al. 1996, Kaplan et al. 1996). STAT1 activation in response to IL4 has been reported (Wang et al. 2004) but also disputed (Bhattacharjee et al. 2013).
Where:
  STAT3,STAT6 = any of STAT3, STAT6
  IL4:p-Y-IL4R:JAK2:p-Y-IL2RG:JAK3:p-Y-JAK1:STAT3,STAT6 = complex of STAT3,STAT6, IL4:p-Y-IL4R:JAK2:p-Y-IL2RG:JAK3:p-Y-JAK1
Evidence (PubMed): 7796300, 7744881, 8085155, 23124025, 15261459, 8624821, 10421786, 11058569, 9651359, 15805299, 8871614
Followed by: step 9

(9) JAK1 phosphorylates STAT3,STAT6
IL4:p-Y-IL4R:JAK2:p-Y-IL2RG:JAK3:p-Y-JAK1:STAT3,STAT6 [plasma membrane] + ATP [cytosol] → ADP [cytosol] + IL4:p-Y-IL4R:JAK2:p-Y-IL2RG:JAK3:p-Y-JAK1:p-Y705-STAT3,p-Y641-STAT6 [plasma membrane]
Catalysed by: IL4:p-Y-IL4R:JAK2:p-Y-IL2RG:JAK3:p-Y-JAK1:STAT3,STAT6 [plasma membrane], non-membrane spanning protein tyrosine kinase activity (active unit: p-JAK1 {O4'-phospho-L-tyrosine}) (EC 2.7.10.2)
Signal transducer and activator of transcription 3 (STAT3) and STAT6 are phosphorylated by Janus kinase 1 (JAK1) in response to Interleukin-4 (IL4) (Bhattacharjee et al. 2013). STAT3 is phosphorylated on Y705, STAT6 is phosphorylated on Y641, residues critical for their function (Schindler & Darnell 1995, Mikita et al. 1996).
Where:
  IL4:p-Y-IL4R:JAK2:p-Y-IL2RG:JAK3:p-Y-JAK1:p-Y705-STAT3,p-Y641-STAT6 = complex of IL4:p-Y-IL4R:JAK2:p-Y-IL2RG:JAK3:p-Y-JAK1, p-Y705-STAT3,p-Y641-STAT6
  p-Y705-STAT3,p-Y641-STAT6 = any of p-Y705-STAT3(1-770), p-Y641-STAT6
  p-Y705-STAT3(1-770): with O4'-phospho-L-tyrosine at 705
  p-Y641-STAT6: with O4'-phospho-L-tyrosine at 641
Evidence (PubMed): 23124025, 7574495, 8816495
Followed by: step 10

(10) p-Y705-STAT3,p-Y641-STAT6 dissociate
IL4:p-Y-IL4R:JAK2:p-Y-IL2RG:JAK3:p-Y-JAK1:p-Y705-STAT3,p-Y641-STAT6 [plasma membrane] → IL4:p-Y-IL4R:JAK2:p-Y-IL2RG:JAK3:p-Y-JAK1 [plasma membrane] + p-Y705-STAT3,p-Y641-STAT6 [cytosol]
Once phosphorylated, Signal transducer and activator of transcription 3 (STAT3) and STAT6 dissociate from the IL4 receptor/JAK1 complex.
Evidence (PubMed): 23124025
Followed by: step 11

(11) p-Y705-STAT3, p-Y641-STAT6 dimerise
2 p-Y705-STAT3,p-Y641-STAT6 → p-Y705-STAT3 dimer, p-Y614-STAT6 dimer
Compartment: cytosol
According to the classical model, phosphorylated Signal transducer and activator of transcription (STAT) monomers associate in an active dimer form, which is stabilized by the reciprocal interactions between a phosphorylated tyrosine residue of one and the SH2 domain of the other (Shuai et al. 1994, Mikita et al. 1996). These dimers then translocate to the nucleus (Akira et al. 1994). Recently an increasing number of studies have demonstrated the existence of STAT dimers in unstimulated cell states, and the capability of STATs to exert biological functions independently of phosphorylation (Braunstein et al. 2003, Li et al. 2008, Santos & Costas-Pereira 2011). As phosphorylation of STATs is not unequivocally required for its subsequent translocation to the nucleus, this event is shown as an uncertain process.
Where:
  p-Y705-STAT3 dimer, p-Y614-STAT6 dimer = any of p-Y641-STAT6 dimer, 2x(p-Y705-STAT3)
  p-Y641-STAT6 dimer = complex of 2 p-Y641-STAT6
  2x(p-Y705-STAT3) = complex of 2 p-Y705-STAT3(1-770)
Evidence (PubMed): 7512451, 12832402, 18848449, 21447371, 8816495, 7510216
Followed by: step 12

(12) p-Y705-STAT3 dimer, p-Y641-STAT6 dimer translocate to nucleus
p-Y705-STAT3 dimer, p-Y614-STAT6 dimer [cytosol] → p-Y705-STAT3 dimer, p-Y641-STAT6 dimer [nucleoplasm]
Phosphorylated, dimerized Signal transducer and activator of transcription 6 (STAT6) translocates to the nucleus where it regulates the expression of multiple genes (Mikita et al. 1996, Daines et al. 2003, Hebenstreit et al. 2006, Goenka & Kaplan 2011).
Where:
  p-Y705-STAT3 dimer, p-Y641-STAT6 dimer = any of p-Y641-STAT6 dimer, 2x(p-Y705-STAT3)
Evidence (PubMed): 16540365, 21442426, 12777374, 8816495
Followed by: step 19, step 24, step 21, step 22, step 23, step 18, step 14, step 16, step 13, step 17, step 25, step 20, step 15
Leads on, in another pathway, to: STAT6, NFATC2 (NFAT1), and NICD1,2 bind the GATA3 gene and cause displacement of repressor complexes (PRC1, RBPJ:NCOR) by activator complexes (MLL1, RBPJ:NICD1,2) (in Differentiation of naive CD4+ T cells to T helper 2 cells (Th2 cells))

(13) Expression of SOCS1
SOCS1 gene [nucleoplasm] → SOCS1 [cytosol]
Activated by: p-Y641-STAT6 dimer [nucleoplasm]
Phosphorylated Signal transducer and activator of transcription 6 (STAT6) dimers translocate to the nucleus and activate the transcription of several genes. In experimental models, targeted gene disruption of STAT6 inhibited airway hyper-responsiveness, airway inflammation, and fibrosis (Blease et al. 2002). STAT6 promotes transcription of the cytoplasmic protein Suppressor of cytokine signaling 1 (SOCS1) (Hebenstreit et al. 2003).
Evidence (PubMed): 16540365, 11839568
Followed by: step 38

(14) Expression of STAT6-upregulated extracellular proteins
STAT6 upregulated extracellular protein genes [nucleoplasm] → STAT6 upregulated extracellular proteins [extracellular region]
Activated by: p-Y641-STAT6 dimer [nucleoplasm]
Phosphorylated Signal transducer and activator of transcription 6 (STAT6) dimers translocate to the nucleus and activate the transcription of several genes. In experimental models, targeted gene disruption of STAT6 inhibited airway hyperresponsiveness, airway inflammation, and fibrosis (Blease et al. 2002). STAT6 promotes transcription of the extracellular proteins C-C motif chemokine 11 (CCL11, Eotaxin) (Matsukura et al. 1999), Ig epsilon chain C region (IGHE) (Stütz & Woisetschlager 1999), Ig gamma-1 chain C region (IGHG1) (Warren et al. 1999) and Ig gamma-4 chain C region (IGHG4) (Hebenstreit et al. 2006).
Where:
  STAT6 upregulated extracellular protein genes = any of CCL11 gene, IGHE gene, IGHG1 gene, IGHG4 gene
  STAT6 upregulated extracellular proteins = any of CCL11, IGHE, IGHG1, IGHG4
Evidence (PubMed): 10510379, 16540365, 10586089, 10369418, 11839568

(15) Expression of HSP90B1
Product: HSP90B1
Compartment: endoplasmic reticulum lumen
Activated by: 2x(p-Y705-STAT3) [nucleoplasm]
Signal transducer and activator of transcription 3 (STAT3) is a key regulator of gene expression in response to signaling of many cytokines including interleukin-6 (IL6), Oncostatin M, and leukemia inhibitory factor. Using microarray techniques, hundreds of genes have been reported as potential STAT3 target genes (Dauer et al. 2005, Hsieh et al. 2005). Some of these genes have been proven to be direct STAT3 targets using genome-wide chromatin immunoprecipitation screening (Snyder et al. 2008, Carpenter & Lo 2014), including the gene which encodes the endoplasmic reticulum lumen protein Endoplasmin (HSP90B1) (Madamanchi et al. 2001).
Evidence (PubMed): 18065416, 16081048, 15735721, 24743777, 11278437

(16) Expression of FASLG
FASLG gene [nucleoplasm] → FASLG(1-281) [extracellular region]
Inhibited by: 2x(p-Y705-STAT3) [nucleoplasm]
Signal transducer and activator of transcription 3 (STAT3) is a key regulator of gene expression in response to signaling of many cytokines including interleukin-6 (IL6), Oncostatin M, and leukemia inhibitory factor. Using microarray techniques, hundreds of genes have been reported as potential STAT3 target genes (Dauer et al. 2005, Hsieh et al. 2005). Some of these genes have been proven to be direct STAT3 targets using genome-wide chromatin immunoprecipitation screening (Snyder et al. 2008, Carpenter & Lo 2014). Genes that are downregulated by STAT3 include the extracellular protein Tumor necrosis factor ligand superfamily member 6 (FASLG) (Ivanov et al. 2001).
Evidence (PubMed): 8668165, 18065416, 16081048, 15735721, 11463377

(17) Expression of STAT3-upregulated extracellular proteins
STAT3-upregulated genes for extracellular proteins [nucleoplasm] → STAT3-upregulated extracellular proteins [extracellular region]
Activated by: 2x(p-Y705-STAT3) [nucleoplasm]
Signal transducer and activator of transcription 3 (STAT3) is a key regulator of gene expression in response to signaling of many cytokines including interleukin-6 (IL6), Oncostatin M (OSM), and leukemia inhibitory factor (LIF). Using microarray techniques, hundreds of genes have been reported as potential STAT3 target genes (Dauer et al. 2005, Hsieh et al. 2005). Some have been confirmed as direct STAT3 targets using genome-wide chromatin immunoprecipitation screening (Snyder et al. 2008, Carpenter & Lo 2014).
Genes for extracellular proteins that are upregulated by STAT3 include Lipopolysaccharide-binding protein (LBP) (Schumann et al. 1996), IL10 (Schaefer et al. 2009), IL23A (Kortylewski et al. 2009), Transforming growth factor beta-1 (TGFB1) (Kinjyo et al. 2006), Matrix metalloproteinase-1 (MMP1, Interstitial collagenase) (Itoh et al. 2006), MMP2 (Xie et al. 2004), MMP3 (Liu et al. 2013), MMP9 (Song et al. 2009), Neutrophil gelatinase-associated lipocalin (LCN2) (Jung et al. 2012, Xu et al. 2015), Pro-opiomelanocortin (POMC) (Bosquet et al. 2000), Serum amyloid A-1 protein (SAA1) (Hagihara et al. 2005), Vascular endothelial growth factor A (VEGFA) (Niu et al. 2002), Fibroblast growth factor 2 (FGF2) (Huang et al. 2013), Hepatocyte growth factor (HGF) (Hung & Elliot 2001), IL17A, IL17F (Durant et al. 2010) and Metalloproteinase inhibitor 1 (TIMP1) (Adamson et al. 2013).
Where:
  STAT3-upregulated genes for extracellular proteins = any of OSM gene, LIF gene, LBP gene, IL10 gene, IL23A gene, TGFB1 gene, MMP1 gene, MMP3 gene, MMP9 gene, LCN2 gene, POMC gene, SAA1 gene, FGF2 gene, HGF gene, IL17A gene, IL17F gene, TIMP1 gene, IL6 gene, VEGFA gene, MMP2 gene
  STAT3-upregulated extracellular proteins = any of OSM, IL6, LIF, LBP, VEGFA, IL10, IL23A, TGFB1(30-278), MMP1(84-469), MMP2(110-660), MMP3(100-477), MMP9(107-707), LCN2, POMC(138-176), SAA1(19-122), FGF2(143-288), HGF(32-494), IL17A, IL17F, TIMP1
Evidence (PubMed): 8668165, 16606674, 16236134, 23967200, 18065416, 11278729, 20493732, 23086340, 25234944, 22851691, 8621622, 19185846, 24743777, 11960372, 17572495, 16081048, 19124156, 15735721, 16205632, 15116091, 11104795, 23555662

(18) Expression of STAT3-upregulated plasma membrane proteins
STAT3-upregulated genes for plasma membrane proteins [nucleoplasm] → STAT3-upregulated plasma membrane proteins [plasma membrane]
Activated by: 2x(p-Y705-STAT3) [nucleoplasm]
Signal transducer and activator of transcription 3 (STAT3) is a key regulator of gene expression in response to signaling of many cytokines including interleukin-6 (IL6), Oncostatin M, and leukemia inhibitory factor. Using microarray techniques, hundreds of genes have been reported as potential STAT3 target genes (Dauer et al. 2005, Hsieh et al. 2005). Some of these genes have been proven to be direct STAT3 targets using genome-wide chromatin immunoprecipitation screening (Snyder et al. 2008, Carpenter & Lo 2014). Genes for plasma membrane proteins that are upregulated by STAT3 include Intercellular adhesion molecule 1 (ICAM1) (Scuringa et al. 2001), Tumor necrosis factor receptor superfamily member 1B (TNFRSF1B, TNFR2) (Hamilton et al. 2011), Sphingosine 1-phosphate receptor 1 (S1PR1, EDG1) (Lee et al. 2010), Interleukin-6 receptor subunit alpha (IL6R), Interleukin-23 receptor (IL23R) (Durant et al. 2010) and Mucin-1 (MUC1) (Gaemers et al. 2001).
Where:
  STAT3-upregulated genes for plasma membrane proteins = any of ICAM1 gene, TNFRSF1B gene, S1PR1 gene, IL6R gene, IL23R gene, MUC1 gene
  STAT3-upregulated plasma membrane proteins = any of ICAM1, TNFRSF1B, S1PR1, IL6R, IL23R, MUC1(24-1255)
Evidence (PubMed): 16606674, 21994466, 18065416, 21102457, 20493732, 16081048, 15735721, 24743777, 11084045, 11356008

(19) Expression of NDN,TP53
NDN gene, TP53 gene → NDN, TP53
Compartment: nucleoplasm
Inhibited by: 2x(p-Y705-STAT3)
Signal transducer and activator of transcription 3 (STAT3) is a key regulator of gene expression in response to signaling of many cytokines including interleukin-6 (IL6), Oncostatin M, and leukemia inhibitory factor. Using microarray techniques, hundreds of genes have been reported as potential STAT3 target genes (Dauer et al. 2005, Hsieh et al. 2005). Some of these genes have been proven to be direct STAT3 targets using genome-wide chromatin immunoprecipitation screening (Snyder et al. 2008, Carpenter & Lo 2014). Genes encoding nuclear proteins that are downregulated by STAT3 include Necdin (NDN) (Haviland et al. 2011) and Cellular tumor antigen p53 (TP53) (Niu et al. 2005).
Where:
  NDN gene, TP53 gene = any of TP53 gene, NDN gene
  NDN, TP53 = any of NDN, TP53
Evidence (PubMed): 8668165, 18065416, 16081048, 22046235, 15735721, 16107692

(20) Expression of BCL2, BCL2L1
BCL2 gene, BCL2L1 gene [nucleoplasm] → Bcl-2/Bcl-X(L) [mitochondrial outer membrane]
Activated by: 2x(p-Y705-STAT3) [nucleoplasm]
Signal transducer and activator of transcription 3 (STAT3) is a key regulator of gene expression in response to signaling of many cytokines including interleukin-6 (IL6), Oncostatin M, and leukemia inhibitory factor. Using microarray techniques, hundreds of genes have been reported as potential STAT3 target genes (Dauer et al. 2005, Hsieh et al. 2005). Some of these genes have been proven to be direct STAT3 targets using genome-wide chromatin immunoprecipitation screening (Snyder et al. 2008, Carpenter & Lo 2014), including the mitochondrial outer membrane protein genes Apoptosis regulator BCL2 (Bhattacharya et al. 2005) and Bcl-2-like protein 1 (BCL2L1, Bcl-XL) (Catlett-Falcone et al. 1999).
Severe acute respiratory syndrome coronavirus type 1 (SARS-CoV-1) E protein was reported to induce apoptosis by sequestering anti-apoptotic BCL2L1 to membranes of the endoplasmic reticulum (ER) and Golgi, where viral E protein is located (Yang Y et al. 2005). Similar findings were reported for SARS-CoV-1 7a (Tan YX et al. 2007).
Where:
  BCL2 gene, BCL2L1 gene = any of BCL2 gene, BCL2L1 gene
  Bcl-2/Bcl-X(L) = any of BCL2, BCL2L1
Evidence (PubMed): 10023775, 18065416, 16081048, 16048439, 15735721, 17428862, 16048438, 24743777

(21) Expression of STAT3-upregulated cytosolic proteins
STAT3-upregulated genes for cytosolic proteins [nucleoplasm] → STAT3-upregulated cytosolic proteins [cytosol]
Activated by: 2x(p-Y705-STAT3) [nucleoplasm]
Signal transducer and activator of transcription 3 (STAT3) is a key regulator of gene expression in response to signaling of many cytokines including interleukin-6 (IL6), Oncostatin M, and leukemia inhibitory factor. Using microarray techniques, hundreds of genes have been reported as potential STAT3 target genes (Dauer et al. 2005, Hsieh et al. 2005). Some of these genes have been proven to be direct STAT3 targets using genome-wide chromatin immunoprecipitation screening (Snyder et al. 2008, Carpenter & Lo 2014). Genes for cytoplasmic proteins upregulated by STAT3 include Suppressor of cytokine signaling 3 (SOCS3) (He et al. 2003), Induced myeloid leukemia cell differentiation protein Mcl-1 (MCL1) (Becker et al. 2014), Heat shock protein HSP 90-alpha (HSP90AA1) (Chen et al. 2007), Fascin (FSCN1) (Snyder et al. 2011), Vimentin (VIM) (Wu et al. 2004), Rho-related GTP-binding protein RhoU (RHOU) (Schiavone et al. 2009), RAC-alpha serine/threonine-protein kinase (AKT1) (Xu et al. 2005), Cyclin-dependent kinase inhibitor 1 (CDKN1A) (Bellido et al. 1998), Phosphatidylinositol 3-kinase regulatory subunit alpha (PIK3R1) (Abell et al. 2005), Signal transducer and activator of transcription 1 (STAT1) (Han et al. 2013), Interferon regulatory factor 4 (IRF4) (Durant et al. 2010) and Nitric oxide synthase, inducible (NOS2) (Lo et al. 2005).
Where:
  STAT3-upregulated genes for cytosolic proteins = any of SOCS3 gene, MCL1 gene (ADAMTSL4-AS1), HSP90AA1 gene, VIM gene, FSCN1 gene, RHOU gene, AKT1 gene, PIK3R1 gene, STAT1 gene, IRF4 gene, NOS2 gene, p21 gene (CDKN1A)
  STAT3-upregulated cytosolic proteins = any of SOCS3, MCL1, HSP90AA1(2-732), VIM, FSCN1, RHOU, AKT1, CDKN1A, PIK3R1, STAT1, IRF4, NOS2
Evidence (PubMed): 15950906, 21937440, 18065416, 20493732, 19397496, 23455323, 24743777, 22693070, 14712222, 17427945, 16081048, 15735721, 16007214

(22) Expression of STAT3-upregulated nuclear proteins
STAT3-upregulated genes for nuclear proteins → STAT3-upregulated nuclear proteins
Compartment: nucleoplasm
Activated by: 2x(p-Y705-STAT3)
Signal transducer and activator of transcription 3 (STAT3) is a key regulator of gene expression in response to signaling of many cytokines including interleukin-6 (IL6), Oncostatin M, and leukemia inhibitory factor. Using microarray techniques, hundreds of genes have been reported as potential STAT3 target genes (Dauer et al. 2005, Hsieh et al. 2005). Some of these genes have been proven to be direct STAT3 targets using genome-wide chromatin immunoprecipitation screening (Snyder et al. 2008, Carpenter & Lo 2014). Genes for nuclear proteins upregulated by STAT3 include CCAAT/enhancer-binding protein delta (CEBPD) (Hutt et al. 2000), B-cell lymphoma 6 protein (BCL6) (Reljic et al. 2000), Myc proto-oncogene protein (MYC) (Kiuchi et al. 1999, Bowman et al. 2001), Proto-oncogene c-Fos (FOS) (Yang et al. 2003), Hypoxia-inducible factor 1-alpha (HIF1A) (Niu et al. 2008), Transcription factor SOX-2 (SOX2) (Foshay & Gallicano 2008), the homeobox protein NANOG (Okumura et al. 2011), Twist-related protein 1 (TWIST1) (Lo et al. 2007, Cheng et al. 2008), Zinc finger E-box-binding homeobox 1 (ZEB1) (Xiong et al. 2012), POU domain, class 2, transcription factor 1 (POU2F1) (OCT1) (Wang et al. 2013), Baculoviral IAP repeat-containing protein 5 (BIRC5, Survivin) (Gritsko et al. 2006), G1/S-specific cyclin-D1 (CCND1) (Leslie et al. 2006), Serine/threonine-protein kinase PIM1 (Przanowski et al. 2014), Forkhead box protein O1 (FOXO1), FOXO3 (Oh et al. 2011), Nuclear receptor ROR-alpha (RORA), RORC, Basic leucine zipper transcriptional factor ATF-like (BATF) (Durant et al. 2010) and Transcription factor JUNB (Coffer et al. 1995).
Where:
  STAT3-upregulated genes for nuclear proteins = any of CEBPD gene, BCL6 gene, FOS gene, HIF1A gene, SOX2 gene, NANOG gene, TWIST1 gene, ZEB1 gene, POU2F1 gene, BIRC5 Gene, PIM1 gene, FOXO1 gene, FOXO3 gene, RORA gene, RORC gene, BATF gene, JUNB gene, CCND1 gene, MYC gene
  STAT3-upregulated nuclear proteins = any of CEBPD, BCL6, MYC, FOS, HIF1A, SOX2, NANOG, TWIST1, ZEB1, POU2F1, BIRC5, CCND1, PIM1, FOXO1, FOXO3, RORA, RORC, BATF, JUNB
Evidence (PubMed): 15950906, 18065416, 20493732, 18644974, 16397018, 24097101, 24743777, 10867011, 23172665, 22205702, 16510571, 7898939, 16081048, 11404481, 21689689, 15735721, 11120780, 12600988, 18447642, 18353781, 21730069, 9874564

(23) Expression of GATA3
GATA3 gene → GATA3
Compartment: nucleoplasm
Activated by: p-Y641-STAT6 dimer
Phosphorylated Signal transducer and activator of transcription 6 (STAT6) dimers translocate to the nucleus and activate the transcription of several genes including the nuclear protein Trans-acting T-cell-specific transcription factor GATA-3 (Takeda et al. 1994, Park et al. 1998).
Evidence (PubMed): 9736340, 8602263

(24) Expression of PTGS2
PTGS2 gene [nucleoplasm] → PTGS2 [endoplasmic reticulum membrane]
Activated by: 2x(p-Y705-STAT3) [nucleoplasm]
Signal transducer and activator of transcription 3 (STAT3) is a key regulator of gene expression in response to signaling of many cytokines including interleukin-6 (IL6), Oncostatin M, and leukemia inhibitory factor. Using microarray techniques, hundreds of genes have been reported as potential STAT3 target genes (Dauer et al. 2005, Hsieh et al. 2005). Some of these genes have been proven to be direct STAT3 targets using genome-wide chromatin immunoprecipitation screening (Snyder et al. 2008, Carpenter & Lo 2014), including the gene which encodes the endoplasmic reticulum membrane protein Prostaglandin G/H synthase 2 (PTGS2, COX2) (Lo et al. 2010).
Evidence (PubMed): 18065416, 16081048, 15735721, 24743777, 20145033

(25) Expression of STAT6-upregulated plasma membrane proteins
STAT6 upregulated plasma membrane protein genes [nucleoplasm] → STAT6 upregulated plasma membrane proteins [plasma membrane]
Activated by: p-Y641-STAT6 dimer [nucleoplasm]
Phosphorylated Signal transducer and activator of transcription 6 (STAT6) dimers translocate to the nucleus and activate the transcription of several genes. In experimental models, targeted gene disruption of STAT6 inhibited airway hyperresponsiveness, airway inflammation, and fibrosis (Blease et al. 2002). STAT6 promotes transcription of the cell surface proteins Interleukin-4 receptor alpha (IL4R) (Matsukura et al. 1999) and Low affinity immunoglobulin epsilon Fc receptor (FCER2) (Takeda et al. 1994, Park et al. 1998). IL4 links the immune system to the opioid system by inducing transcription of the mu- and delta-opioid receptors (MOR, DOR) (Borner et al. 2004, Kraus et al. 2001) and pro-opiomelanocortin (POMC) (Busch-Dienstfertig et al. 2012). Opioid receptor gene expression in T cells is STAT6-dependent while POMC gene expression in lymphocytes is mediated by STAT3 (Busch-Dienstfertig & González-Rodríguez 2013).
Where:
  STAT6 upregulated plasma membrane protein genes = any of FCER2 gene, IL4R gene, OPRM1 gene, OPRD1 gene
  STAT6 upregulated plasma membrane proteins = any of FCER2(1-321), IL4R, OPRD1, OPRM1
Evidence (PubMed): 23146666, 9736340, 15584925, 24470980, 10586089, 14634100, 8602263, 11839568, 11572871

(26) IL13RA1 binds TYK2
TYK2 [cytosol] + IL13RA1 [plasma membrane] → IL13RA1:TYK2 [plasma membrane]
Interleukin-13 receptor subunit alpha-1 (IL13RA1) constitutively associates with Non-receptor tyrosine-protein kinase 2 (TYK2) (Umeshita-Suyama et al. 2000, Roy et al. 2002, LaPorte et al. 2008, Bhattacharjee et al. 2013).
Where:
  IL13RA1:TYK2 = complex of TYK2, IL13RA1
Evidence (PubMed): 18243101, 23124025, 11058569, 12223527
Followed by: step 37, step 27

(27) IL13 binds IL13RA:TYK2
IL13RA1:TYK2 [plasma membrane] + IL13 [extracellular region] → IL13:IL13RA:TYK2 [plasma membrane]
The type II Interleukin-13 (IL13) receptor complex (IL13R2) forms with IL13 binding to Interleukin-13 receptor alpha subunit 1 (IL13RA1), which is constitutively bound to Non-receptor tyrosine kinase 2 (TYK2), followed by recruitment of Interleukin-4 receptor subunit alpha (IL4R), which is associated with Janus kinase 2 (JAK2) (Wang et al. 2009). IL13RA1 binds IL13 with low affinity (Kd = 2-10 nmol/L) (Miloux et al. 1997).
Where:
  IL13:IL13RA:TYK2 = complex of IL13RA1:TYK2, IL13
Evidence (PubMed): 9013879
Followed by: step 28

(28) IL13:IL13RA:TYK2 binds IL4R:JAK2
IL13:IL13RA:TYK2 + IL4R:JAK2 → IL13-bound IL4R2
Compartment: plasma membrane
Interleukin-13 receptor alpha subunit (IL13RA1) binds Interleukin-13 (IL13) with a relatively low affinity, but when paired with Interleukin-4 receptor subunit alpha (IL4R), binds with much higher affinity (Kd = 400 pmol/L) and forms a functional IL13 receptor that is capable of signaling (Miloux et al. 1997). This type II IL13 receptor complex is also the alternative type II receptor for IL4.
Where:
  IL13-bound IL4R2 = complex of IL13:IL13RA:TYK2, IL4R:JAK2
Evidence (PubMed): 9013879
Followed by: step 29

(29) JAK1 binds IL4R in IL13-bound IL13R type II
IL13-bound IL4R2 [plasma membrane] + JAK1 [cytosol] → IL13:IL13RA:TYK2:IL4R:JAK2:JAK1 [plasma membrane]
In response to Interleukin-13 ( IL13) binding, Janus kinase 1 (JAK1) binds to Interleukin-4 receptor alpha subunit (IL4R) (Roy et al. 2002). IL4R has 2 JAK binding motifs so it is believed that IL4R can bind JAK2 constitutively and additionally bind JAK1 upon ligand binding. The molecular trigger for JAK1 binding is not clear.
Where:
  IL13:IL13RA:TYK2:IL4R:JAK2:JAK1 = complex of IL13-bound IL4R2, JAK1
Evidence (PubMed): 12223527
Followed by: step 30

(30) IL4R, IL13RA, JAK2 and TYK2 are tyrosine phosphorylated
IL13:IL13RA:TYK2:IL4R:JAK2:JAK1 [plasma membrane] + 4 ATP [cytosol] → 4 ADP [cytosol] + IL13-bound tyrosine-phosphorylated IL13R type II [plasma membrane]
Interleukin-4 receptor alpha subunit (IL4R) and Interleukin-13 receptor subunit alpha 1 (IL13RA1) are phosphorylated on tyrosines in response to Interleukin-13 (IL13) in human blood monocytes (Roy et al. 2002, Bhattacharjee et al. 2013). The associated Janus-kinase (JAK) family kinases JAK2 and TYK2 are also phosphorylated (Roy & Cathcart 1998, Bhattacharjee et al. 2013). Although JAK1 binds to IL4R in response to IL13, it does not appear to be phosphorylated in response to IL13 (Roy & Cathcart 1998, Bhattacharjee et al. 2013).
Where:
  IL13-bound tyrosine-phosphorylated IL13R type II = complex of IL13:p-Y-IL13RA1:p-Y-TYK2:p-Y-IL4R:p-Y1007-JAK2, JAK1
  IL13:p-Y-IL13RA1:p-Y-TYK2:p-Y-IL4R:p-Y1007-JAK2 = complex of IL13:p-Y-IL13RA1:p-Y-TYK2, p-Y-IL4R:p-Y1007-JAK2
  IL13:p-Y-IL13RA1:p-Y-TYK2 = complex of p-Y-IL13RA1:p-Y-TYK2, IL13
  p-Y-IL13RA1:p-Y-TYK2 = complex of p-Y-IL13RA1, p-Y-TYK2
  p-Y-IL13RA1: with O4'-phospho-L-tyrosine
  p-Y-TYK2: with O4'-phospho-L-tyrosine
  p-Y-IL4R:p-Y1007-JAK2 = complex of p-Y-IL4R, p-Y1007-JAK2
  p-Y1007-JAK2: with O4'-phospho-L-tyrosine at 1007
Evidence (PubMed): 23124025, 9822675, 12223527
Followed by: step 31

(31) STAT1,STAT3,STAT6 bind IL13:IL13R type II
IL13-bound tyrosine-phosphorylated IL13R type II [plasma membrane] + STAT1,STAT3,STAT6 [cytosol] → IL13:p-Y-IL13RA:p-Y-TYK2:p-Y-IL4R:p-Y1007-JAK2:JAK1:STAT1,STAT6,STAT3 [plasma membrane]
Characterisation of Signal transducer and activator of transcription 6 (STAT6)-deficient mice suggests that Interleukin-13 (IL13) signaling, like Interleukin-4 (IL4) signaling, uses STAT6 (Takeda et al. 1996, Kaplan et al. 1996). In humans STAT6 is activated in response to IL4 and IL13 (Wang et al. 2004) and can bind tyrosine-phosphorylated Interleukin-4 receptor subunit alpha (IL4R) (Hou et al. 1994, Schindler et al. 1996, Mikita et al. 1998), but in response to IL13, STAT6 binds Interleukin-13 receptor subunit alpha 1 (IL13RA1), to be phosphorylated by Non-receptor associated tyrosine kinase 2 (TYK2) (Bhattacharjee et al. 2013).
Binding and phosphorylation of STAT3 has been reported in response to IL13 (Rahaman et al. 2005, Bhattacharjee et al. 2013) but not IL4 (Friedrich et al. 1999), suggesting that STAT3 binding might depend on IL13RA, but recently STAT3 was reported to associate with IL4R and be phosphorylated by Janus kinase 2 (JAK2) (Umeshita-Suyama et al. 2000, Bhattacharjee et al. 2013).
STAT1 is activated in response to IL13 (Wang et al. 2004) and reported to bind IL13RA1 and be phosphorylated by TYK2 (Bhattacharjee et al. 2013).
Where:
  STAT1,STAT3,STAT6 = any of STAT1, STAT3, STAT6
  IL13:p-Y-IL13RA:p-Y-TYK2:p-Y-IL4R:p-Y1007-JAK2:JAK1:STAT1,STAT6,STAT3 = complex of IL13-bound tyrosine-phosphorylated IL13R type II, STAT1,STAT3,STAT6
Evidence (PubMed): 7796300, 8085155, 15261459, 23124025, 8624821, 10421786, 11058569, 9651359, 8871614, 15805299
Followed by: step 32

(32) STAT1,STAT3,STAT6 phosphorylation
IL13:p-Y-IL13RA:p-Y-TYK2:p-Y-IL4R:p-Y1007-JAK2:JAK1:STAT1,STAT6,STAT3 [plasma membrane] + 3 ATP [cytosol] → IL13:p-Y-IL13RA:p-Y-TYK2:p-Y-IL4R:p-Y1007-JAK2:JAK1:p-Y701-STAT1,p-Y705-STAT3,p-Y641-STAT6 [plasma membrane] + 3 ADP [cytosol]
Catalysed by: IL13:p-Y-IL13RA:p-Y-TYK2:p-Y-IL4R:p-Y1007-JAK2:JAK1:STAT1,STAT6,STAT3 [plasma membrane], non-membrane spanning protein tyrosine kinase activity (active unit: p-Y1007-JAK2,p-Y-TYK2) (EC 2.7.10.2)
Once bound to the Interleukin-13 (IL13) type II receptor, Signal transducer and activator of transcription 3 (STAT3) is tyrosine phosphorylated by Janus kinase 2 (JAK2), while STAT1 and STAT6 are phosphorylated by Non-receptor tyrosine kinase 2 (TYK2) (Bhattacharjee et al. 2013).
Where:
  IL13:p-Y-IL13RA:p-Y-TYK2:p-Y-IL4R:p-Y1007-JAK2:JAK1:p-Y701-STAT1,p-Y705-STAT3,p-Y641-STAT6 = complex of p-Y701-STAT1,p-Y705-STAT3,p-Y641-STAT6, IL13-bound tyrosine-phosphorylated IL13R type II
  p-Y701-STAT1,p-Y705-STAT3,p-Y641-STAT6 = any of p-Y641-STAT6, p-Y701-STAT1(1-750), p-Y705-STAT3(1-770)
  p-Y701-STAT1(1-750): with O4'-phospho-L-tyrosine at 701
Evidence (PubMed): 23124025
Followed by: step 33

(33) p-Y-STATs dissociate
IL13:p-Y-IL13RA:p-Y-TYK2:p-Y-IL4R:p-Y1007-JAK2:JAK1:p-Y701-STAT1,p-Y705-STAT3,p-Y641-STAT6 [plasma membrane] → p-Y701-STAT1,p-Y705-STAT3,p-Y641-STAT6 [cytosol] + IL13-bound tyrosine-phosphorylated IL13R type II [plasma membrane]
Once phosphorylated, Signal transducer and activator of transcription family members (STATs) dissociate from the receptor complex and translocate to the nucleus.
Evidence (PubMed): 22383755
Followed by: step 34

(34) p-Y-STATs dimerize
2 p-Y701-STAT1,p-Y705-STAT3,p-Y641-STAT6 → p-Y701-STAT1 dimer,p-Y705-STAT3 dimer,p-Y641-STAT6 dimer
Compartment: cytosol
Phosphorylated Signal transducer and activator of transcription 3 (STAT3) dimerizes after dissociating from the interleukin-19 (IL19) receptor complex (Akira et al. 1994) or Interleukin-22 (IL22) receptor complex (Lagos-Quintana et al. 2003, Sestito et al. 2011).
According to the classical model, phosphorylated Signal transducer and activator of transcription (STAT) monomers associate in an active dimer form, which is stabilized by the reciprocal interactions between a phosphorylated tyrosine residue of one and the SH2 domain of the other monomer (Shuai et al. 1994). These dimers then translocate to the nucleus (Akira et al. 1994). Recently an increasing number of studies have demonstrated the existence of STAT dimers in unstimulated cell states and the capability of STATs to exert biological functions independently of phosphorylation (Braunstein et al. 2003, Li et al. 2008, Santos & Costas-Pereira 2011). As phosphorylation of STATs is not unequivocally required for its subsequent translocation to the nucleus, this event is shown as an uncertain process.
Where:
  p-Y701-STAT1 dimer,p-Y705-STAT3 dimer,p-Y641-STAT6 dimer = any of p-Y641-STAT6 dimer, 2x(p-Y705-STAT3), p-Y701-STAT1 dimer
  p-Y701-STAT1 dimer = complex of 2 p-Y701-STAT1(1-750)
Evidence (PubMed): 12832402, 7512451, 18848449, 21447371, 7510216, 21098725
Followed by: step 35

(35) p-Y-STATs translocate to nucleus
p-Y701-STAT1 dimer,p-Y705-STAT3 dimer,p-Y641-STAT6 dimer [cytosol] → p-Y701-STAT1 dimer,p-Y705-STAT3 dimer,p-Y641-STAT6 dimer [nucleoplasm]
The classical model of JAK-STAT signaling suggests that phosphorylated Signal transducer and activator of transcription (STAT) translocates to the nucleus (Akira et al. 1994) where it binds DNA to mediate the effects of Interleukin-13 (IL13) on expression of cytokines, soluble mediators and cell surface molecules by cells of myeloid origin, with important consequences for their ability to activate and sustain immune and inflammatory responses.
Recently, STATs have been shown to shuttle freely between the cytoplasm and the nucleus, independent of tyrosine phosphorylation (Liu et al. 2005, Li 2008, Reich 2013). Binding of unphosphorylated STAT3 to DNA has been reported (Nkansah et al. 2013). As it is not clear what triggers nuclear accumulation of STATs in response to IL13, this event is shown as an uncertain process.
Evidence (PubMed): 15919823, 7512451, 18848449, 23434585, 24470978
Followed by: step 36

(36) Expression of IL13-upregulated plasma membrane proteins
IL13-upregulated genes for plasma membrane proteins [nucleoplasm] → IL13-upregulated proteins [plasma membrane]
Activated by: IL13 [extracellular region]
In monocytes and macrophages Interleukin-13 (IL13) enhances the expression of many members of the integrin family including Integrin alpha M (ITGAM, CD11b), Integrin alpha-X (ITGAX, CD11c), Integrin beta 2 (ITGB2, CD18) and Integrin beta 1 (ITGB1, CD29) (Zurawski & de Vries 1994), MHC class II and ow affinity immunoglobulin epsilon Fc receptor (FCER2, CD23) expression (de Vries 1998). In endothelial cells IL13 induces expression of Vascular cell adhesion protein 1 (VCAM1), which is important in the recruitment of eosinophils (Bochner et al. 1995).
Where:
  IL13-upregulated genes for plasma membrane proteins = any of ITGAM gene, ITGAX gene, ITGB2 gene, FCER2 gene, VCAM1 gene, ITGB1 gene
  IL13-upregulated proteins = any of ITGAM, ITGAX, ITGB1, ITGB2, FCER2(1-321), VCAM1
Evidence (PubMed): 7907877, 9723655, 7529288

(37) IL4:IL4R:JAK2 binds IL13RA1:TYK2
IL13RA1:TYK2 + IL4:IL4R:JAK2 → IL4-bound IL4R2
Compartment: plasma membrane
Interleukin-13 receptor subunit alpha-1 (IL13RA1), with associated Non-receptor tyrosine-protein kinase 2 (TYK2), binds the IL4:IL4R:JAK2 complex to form the ligand-bound Type II IL4 receptor complex (IL4R2). IL4R2 is predominantly expressed on the surface of non-hematopoietic cells. It is also a receptor for Interleukin-13 (IL13) (Obiri et al. 1995, Aman et al. 1996, Hilton et al. 1996). Crystal structures of the IL4:IL4R:IL13RA1 and IL13:IL4R:IL13RA1 complexes have been determined (LaPorte et al. 2008).
Where:
  IL4-bound IL4R2 = complex of IL13RA1:TYK2, IL4:IL4R:JAK2
Evidence (PubMed): 18243101, 8552669, 7721786, 8910586
Followed by: step 38

(38) SOCS5,(SOCS1) bind IL4RA
IL4-bound IL4R2 [plasma membrane] + SOCS5,(SOCS1) [cytosol] → IL4:IL4R:JAK2:IL13RA:TYK2:SOCS5,(SOCS1) [plasma membrane]
SOCS5 can bind the type I IL4R, reducing its association with JAK1, which results in the inhibition of IL4-mediated STAT6 activation (Seki et al. 2002). Similarly SOCS1 serves as a regulator of IL-4 signaling, diminishing the magnitude and duration of STAT6 activation (Dickensheets et al. 2007).
Where:
  SOCS5,(SOCS1) = any of SOCS5, SOCS1
  IL4:IL4R:JAK2:IL13RA:TYK2:SOCS5,(SOCS1) = complex of IL4-bound IL4R2, SOCS5,(SOCS1)
Evidence (PubMed): 12242343, 16451196

(39) Expression of IL4, IL13-upregulated extracellular proteins
IL4,IL13-upregulated extracellular genes [nucleoplasm] → IL4,IL13-upregulated extracellular proteins [extracellular region]
Activated by: IL4, IL13 [extracellular region]
In human peripheral blood monocytes IL4 and IL13 significantly upregulate the levels of several extracellular proteins involved in inflammatory resolution including fibronectin (FN1), coagulation factor XIII (FXIII), annexin 1 (ANXA1), collagen type 1 alpha 2 (COL1A2), laminin alpha-5 (LAMA5) and C-C motif chemokine 22 (CCL22) (Chaitidis et al. 2005, Jinnin et al. 2004, Yakubenko et al. 2011).
Where:
  IL4,IL13-upregulated extracellular genes = any of FN1 gene, F13A1 gene, ANXA1 gene, LAMA5 gene, COL1A2 gene, CCL22 gene
  IL4,IL13-upregulated extracellular proteins = any of FN1(32-2477), F13A1(1-731), ANXA1, LAMA5, CCL22(25-93), COL1A2
  IL4, IL13 = any of IL13, IL4
Evidence (PubMed): 15869882, 23124025, 15271999, 21252155

(40) Expression of IL18, ALOX5
IL18 gene, ALOX5 gene [nucleoplasm] → IL18, ALOX5 [cytosol]
Inhibited by: IL4, IL13 [extracellular region]
In human peripheral blood, monocytes Interleukin-4 (IL4) and Interleukin-13 significantly downregulate the expression of classical proinflammatory signal transducers, such as Interleukin-1 (IL1), Interleukin-6, Interleukin-8, Interleukin-18, C-C motif chemokine 2 (CCL2) and Tumor necrosis factor (TNF). Expression of Prostaglandin G/H synthase 2 (PTGS2, COX2) and Arachidonate 5-lipoxygenase (ALOX5), enzymes involved in the biosynthesis of the proinflammatory eicosanoids, is also attenuated (Chatidis et al. 2005).
This is a black box event because the mechanism of gene regulation is not fully defined.
Where:
  IL18 gene, ALOX5 gene = any of ALOX5 gene, IL18 gene
  IL18, ALOX5 = any of ALOX5(1-674), IL18(1-193)
Evidence (PubMed): 15869882
Leads on, in another pathway, to: CASP5 cleaves IL18 at D36 (in CASP5-mediated substrate cleavage); CASP4 cleaves IL18 at D36 (in CASP4-mediated substrate cleavage)

(41) Expression of MAOA
MAOA gene [nucleoplasm] → MAOA [mitochondrial outer membrane]
Activated by: IL4, IL13 [extracellular region]
In human peripheral blood monocytes Interleukin-4 (IL4) and IL13 significantly upregulate the levels of proteins involved in inflammatory resolution including the mitochondrial outer membrane protein monoamine oxidase-A (MAOA) (Chaitidis et al. 2005).
Evidence (PubMed): 15869882